MNXR148852: R04632

Reaction: CMP + GD2 = CMP-N-acetyl-beta-neuraminate + GM2
Not balanced or not checked.
Compounds:
- CMP (MNXM1103302; chebi:60377), C9H12N3O8P, charge -2, SMILES NC1=NC(=O)N([C@@H]2O[C@H](COP(=O)([O-])[O-])[C@@H](O)[C@H]2O)C=C1
- GD2 (MNXM736165; keggC:C06134), C61H103N4O34*, charge 0, SMILES [*]C(=O)N[C@@H](CO[C@@H]1O[C@H](CO)[C@@H](O[C@@H]2O[C@H](CO)[C@H](O[C@@H]3O[C@H](CO)[C@H](O)[C@H](O)[C@H]3NC(C)=O)[C@H](O[C@@]3(C(=O)O)C[C@H](O)[C@@H](NC(C)=O)[C@H]([C@H](O)[C@@H](CO)O[C@]4(C(=O)O)C[C@H](O)[C@@H](NC(C)=O)[C@H]([C@H](O)[C@H](O)CO)O4)O3)[C@H]2O)[C@H](O)[C@H]1O)[C@H](O)/C=C/CCCCCCCCCCCCC
- CMP-N-acetyl-beta-neuraminate (MNXM1103953; chebi:57812), C20H29N4O16P, charge -2, SMILES CC(=O)N[C@H]1[C@H]([C@H](O)[C@H](O)CO)O[C@](OP(=O)([O-])OC[C@H]2O[C@@H](N3C=CC(N)=NC3=O)[C@H](O)[C@@H]2O)(C(=O)[O-])C[C@@H]1O
- GM2 (MNXM727115; seedM:cpd02996), C50H85N3O26*, charge -1, SMILES [*]C(=O)N[C@@H](CO[C@@H]1O[C@H](CO)[C@@H](O[C@@H]2O[C@H](CO)[C@H](O[C@@H]3O[C@H](CO)[C@H](O)[C@H](O)[C@H]3NC(C)=O)[C@H](O[C@]3(C(=O)[O-])C[C@H](O)[C@@H](NC(C)=O)[C@H]([C@H](O)[C@H](O)CO)O3)[C@H]2O)[C@H](O)[C@H]1O)[C@H](O)/C=C/CCCCCCCCCCCCC
EC numbers: 2.4.99.8 (Transferred entry: 2.4.3.8)

The same reaction in each source database:
- ModelSEED rxn06750 (R04632): CMP-N-acetylneuraminate + GM2 = CMP + H+ + GD2
